Proansamycin X <=> Protorifamycin I
KEGG reaction R06597

## Equation
Proansamycin X <=> Protorifamycin I

## Compounds
- Proansamycin X (C12176, C35H47NO10)
- Protorifamycin I (C12246, C35H45NO10)

## Substrate-product pairs
- Proansamycin X / Protorifamycin I (RC01559)

## Pathways
- Biosynthesis of ansamycins (map01051)

## Comment
- unclear reaction
